Positioning Metabolism as a Central Player in the Diabetic Heart
Positioning Metabolism as a Central Player in the Diabetic Heart. Laura J. Mereweather, et al. J Lipid Atheroscler. 2020 Jan;9(1):92-109. PMC7379068, Fig. 1

GLUT, glucose transporter; HK, hexokinase; G-6-P, glucose-6-phosphate; ATP, adenosine triphosphate; PDH, pyruvate dehydrogenase; FA, fatty acids; LCFA-CoA, long chain fatty acyl coenzyme A; CPT1, carnitine palmitoyl transferase 1; TAG, triglyceride.
